Pathway: coenzyme A biosynthesis
Organism: Polynucleobacter necessarius subsp. necessarius (strain STIR1)

Class: Cofactor biosynthesis

Sub-pathway: CoA from (R)-pantothenate
Step 4 of 5: Phosphopantetheine adenylyltransferase, gene coaD (Pnec_1629), UniProt B1XS68, EC 2.7.7.3
  (R)-4'-phosphopantetheine + ATP + H(+) = 3'-dephospho-CoA + diphosphate [RHEA:19801]
  Cofactors: Mg(2+)
  Location: Cytoplasm
  Function: Reversibly transfers an adenylyl group from ATP to 4'-phosphopantetheine, yielding dephospho-CoA (dPCoA) and pyrophosphate.
  Evidence for the pathway: by sequence model
